MNXR203248: norfluorocurarine 18-hydroxylase

Reaction: reduced [NADPH--hemoprotein reductase] (MNXM1090405) + norfluorocurarine (MNXM1132731) + O2 (MNXM735438) = oxidized [NADPH--hemoprotein reductase] (MNXM1090406) + 18-hydroxynorfluorocurarine (MNXM1411770) + H2O (WATER)
Not balanced or not checked.
Compounds:
- reduced [NADPH--hemoprotein reductase] (MNXM1090405; rheaG:11964)
- norfluorocurarine (MNXM1132731; chebi:231650), C19H21N2O, charge 1, SMILES C/C=C1/C[NH+]2CC[C@]34C5=CC=CC=C5NC3=C(C=O)[C@H]1C[C@H]24
- O2 (MNXM735438; chebi:15379), O2, charge 0, SMILES O=O
- oxidized [NADPH--hemoprotein reductase] (MNXM1090406; rheaG:11965)
- 18-hydroxynorfluorocurarine (MNXM1411770; chebi:231652), C19H21N2O2, charge 1, SMILES O=CC1=C2NC3=CC=CC=C3[C@@]23CC[NH+]2C/C(=C/CO)[C@@H]1C[C@H]23
- H2O (WATER; mnx:WATER), H2O, charge 0, SMILES [H]O[H]
EC numbers: 1.14.14.188 (norfluorocurarine 18-hydroxylase)

The same reaction in each source database:
- Rhea 80907: norfluorocurarine + reduced [NADPH--hemoprotein reductase] + O2 = 18-hydroxynorfluorocurarine + oxidized [NADPH--hemoprotein reductase] + H2O + H(+)
